OTC (Homo sapiens): relations recorded in HumanCyc
The pairs below are inferred automatically from reactions and complexes. Any citations are for those, not for the pair itself.

OTC catalyses a step that follows the step catalysed by CAD [PMID 19472, 893420, 3782067]; GATM [PMID 893420, 3782067, 3800397].